Pathway figure: Genome of a Pathogenic Rhodococcus: Cooptive Virulence Underpinned by Key Gene Acquisitions
Paper: The Genome of a Pathogenic Rhodococcus: Cooptive Virulence Underpinned by Key Gene Acquisitions. Michal Letek, et al. PLoS Genet. 2010 Sep;6(9):e1001145. PMC2947987, F3
Text mining of the figure suggests these Homo sapiens genes: RP1, LBP, CLPS, MSRA, ATD, MMP1

Caption: Complete glycolytic, PPP, and TCA cycle pathways, and all components for aerobic respiration, are present. The TCA cycle incorporates the glyoxylate shunt, which diverts two-carbon metabolites for biosynthesis. The methylcitrate pathway enzymes (pprCBD, REQ09040-60) are also present. The lutABC operon may take over the function of the D-lactate dehydrogenase (cytochrome) REQ00650, which is a pseudogene in 103S. REQ15040 (L-lactate 2-monoxygenase) and REQ27530 (pyruvate dehydrogenase [cytochrome]) can directly convert lactate and pyruvate into acetate. Unlike Mtb and other actinomycete pathogens, R. equi 103S has no secreted phospholipase C (Plc), only a cytosolic phospholipase D (Pld, REQ09260); a secreted Plc is however encoded in the genomes of environmental Rhodococcus spp. Rbt1/IupS (REQ08140-60) is a dimodular BhbF-like siderophore synthase . Rbt1 rhequibactins are synthesized from (iso)chorismate via 2,3-dihydroxybenzoate (DHB) as for enterobactin or bacillibactin (REQ08130-100 encode homologs of Ent/DhbCAEB) , . Two MFS transporters and a siderophore binding protein (REQ08180-200) encoded downstream from iupS may be involved in rhequibactin export/uptake. There is also a putative Ftr1-family iron permease (REQ12610). R. equi may store intracellular iron via two bacterioferritins (REQ01640-50) and the Dps/ferritin-like protein (REQ14900). IdeR- (REQ20130), DtxR- (REQ19260) and Fur- (REQ04740-furA, REQ29130-furB)-like regulators may contribute to iron/metal ion regulation. Homologs of the Mtb DosR (dormancy) regulon are also present in the R. equi genome ().
